Organism: Mus musculus
Source: TRRUST v2
Content: regulatory links found by sentence-based text mining and checked by hand

Activated targets (6):
- Nr0b2 (nuclear receptor subfamily 0, group B, member 2): PMID 23546875
- Abcc2 (ATP-binding cassette, sub-family C member 2): PMID 12145812
- Amelx (amelogenin, X-linked): PMID 9189625
- Abcb11 (ATP-binding cassette, sub-family B member 11): PMID 23546875
- Srebf1 (sterol regulatory element binding transcription factor 1): PMID 17531980, 16112614, 18202130
- Mttp (microsomal triglyceride transfer protein): PMID 12777384

Targets, direction not stated (9):
- Pcx (pyruvate carboxylase): PMID 15917242
- Mpo (myeloperoxidase): PMID 16956579
- Dr1 (down-regulator of transcription 1): PMID 12777384
- Rare1 (retinoic acid response element 1): PMID 16713227
- Cyp7a1 (cytochrome P450, family 7, subfamily a, polypeptide 1): PMID 10777541
- Cyp2b10 (cytochrome P450, family 2, subfamily b, polypeptide 10): PMID 25542016
- Lipe (lipase E, hormone sensitive type): PMID 17134676
- Cyp26a1 (cytochrome P450, family 26, subfamily a, polypeptide 1): PMID 9442090
- Rare2 (retinoic acid response element 2): PMID 16713227

Transcription factor: Rxra (retinoid X receptor alpha)
